Target: MEIS3
Organism: Homo sapiens
Identifier: Q99687
Protein name: Homeobox protein Meis3

Regulation collected from pathway and interaction resources:
MEIS3 (Homeobox protein Meis3) represses transcription of MEIS3 [ExTRI, NTNU.Curated; PMID 22399680]
TSHZ1 (Teashirt homolog 1) represses transcription of MEIS3 [ExTRI, NTNU.Curated; PMID 22399680]

Intercellular roles and location: intracellular